Reaction: 2,3-bis-O-(phytanyl)-sn-glycerol 1-phosphate + 8 NADP(+) = 8 H(+) + 8 NADPH + 2,3-bis-O-(geranylgeranyl)-sn-glycerol 1-phosphate
Mass and charge balanced.
Compounds:
- 2,3-bis-O-(phytanyl)-sn-glycerol 1-phosphate (MNXM145628; chebi:73125), C43H87O6P, charge -2, SMILES CC(C)CCC[C@@H](C)CCC[C@@H](C)CCC[C@@H](C)CCOC[C@@H](COP(=O)([O-])[O-])OCC[C@H](C)CCC[C@H](C)CCC[C@H](C)CCCC(C)C
- NADP(+) (MNXM5; chebi:58349), C21H25N7O17P3, charge -3, SMILES NC(=O)C1=CC=C[N+]([C@@H]2O[C@H](COP(=O)([O-])OP(=O)([O-])OC[C@H]3O[C@@H](N4C=NC5=C4N=CN=C5N)[C@H](OP(=O)([O-])[O-])[C@@H]3O)[C@@H](O)[C@H]2O)=C1
- H(+) (MNXM1; mnx:PROTON), H, charge 1, SMILES [H+]
- NADPH (MNXM738702; chebi:57783), C21H26N7O17P3, charge -4, SMILES NC(=O)C1=CN([C@@H]2O[C@H](COP(=O)([O-])OP(=O)([O-])OC[C@H]3O[C@@H](N4C=NC5=C4N=CN=C5N)[C@H](OP(=O)([O-])[O-])[C@@H]3O)[C@@H](O)[C@H]2O)C=CC1
- 2,3-bis-O-(geranylgeranyl)-sn-glycerol 1-phosphate (MNXM741317; chebi:58837), C43H71O6P, charge -2, SMILES CC(C)=CCC/C(C)=C/CC/C(C)=C/CC/C(C)=C/COC[C@@H](COP(=O)([O-])[O-])OC/C=C(\C)CC/C=C(\C)CC/C=C(\C)CCC=C(C)C

The same reaction in each source database:
- KEGG: 2,3-Bis-(O-phytanyl)-sn-glycerol 1-phosphate + 8 NADP+ <=> 2,3-Bis-(O-geranylgeranyl)-sn-glycerol 1-phosphate + 8 NADPH + 8 H+
- Rhea: 2,3-bis-O-(phytanyl)-sn-glycerol 1-phosphate + 8 NADP(+) = 2,3-bis-O-(geranylgeranyl)-sn-glycerol 1-phosphate + 8 NADPH + 8 H(+)
- ModelSEED: 8 NADP + 2,3-Bis-(O-phytanyl)-sn-glycerol 1-phosphate = 8 NADPH + 8 H+ + 2,3-Bis-O-(geranylgeranyl)glycerol 1-phosphate

Names: 2,3-bis-(O-phytanyl)-sn-glycerol 1-phosphate:NADP+ oxidoreductase; 2,3-bis-(O-phytany)l-sn-glycerol 1-phosphate:NADP+ oxidoreductase; 2,3-bis-O-geranylgeranyl-sn-glycerol 1-phosphate reductase [NAD(P)H]
EC numbers: 1.3.1.101 (2,3-bis-O-geranylgeranyl-sn-glycerol 1-phosphate reductase [NAD(P)H])
Source identifiers: KEGG R10326, Rhea 36035, ModelSEED rxn40158
MetaNetX MNXR113682
